Relations of Homo sapiens PPP4R3A in Comparative Toxicogenomics Database, through Pathway Commons
Pathway Commons computed the links between genes from records about chemicals. Many just mean that two genes share a chemical or a treatment in the cited papers.

PPP4R3A has its state changed by AQP7 [PMID 11972053, 32406909]; AQP9 [PMID 11972053, 19341753, 32406909]; AS3MT [PMID 28537708, 32406909]; CTSL [PMID 23968587, 32406909]; GSTO1 [PMID 16930657, 32406909]; PNP [PMID 12928150, 19248796, 32406909]; SLCO1B1 [PMID 16479312, 32406909].
PPP4R3A is affected by 2,2',4,4'-Tetrabromodiphenyl ether [PMID 31675489]; 2,4,6-tribromophenol [PMID 31675489]; 2,4-dibromophenyl 2,4,6-tribromophenyl ether [PMID 31675489]; 3,3',5,5'-tetrabromobisphenol A [PMID 31675489]; FR900359 [PMID 37730182]; Resveratrol [PMID 23557933]; aflatoxin B1 [PMID 27153756]; arsenite(3-) [PMID 32406909]; benzo[a]pyrene [PMID 27901495]; benzo[a]pyrene diol epoxide I [PMID 19150397, 26238291]; caffeine [PMID 35688186]; cobalt dichloride [PMID 19376846]; doxorubicin [PMID 29803840]; ethyl methanesulfonate [PMID 23649840]; formaldehyde [PMID 23649840]; ivermectin [PMID 32959892]; methyl methanesulfonate [PMID 23649840]; ozone [PMID 35430440]; paracetamol [PMID 21420995]; quercetin [PMID 35688186]; sodium arsenite [PMID 21925251]; sunitinib [PMID 31533062]; trichostatin A [PMID 28542535]; valproic acid [PMID 23179753, 29154799].
PPP4R3A is in a complex with G3BP1.